COPS7B: innate immunity interactions
Curated in InnateDB. Organism: Homo sapiens.

APP physically associates with COPS7B (physical association). protein array, PMID 21832049
NEDD8 physically associates with COPS7B (physical association). anti tag coimmunoprecipitation, epithelial cell, embryonic kidney cell line, PMID 21145461